Kinetic measurements of one enzymatic reaction
Fortunella crassifolia: 2-hydroxyflavanone C-glucosyltransferase (EC 2.4.1.360), UGT708G1 (A0A224AM54). Source: C-Glycosyltransferases catalyzing the formation of di-C-glucosyl flavonoids in citrus plants (PMID 28370711).
  - forward direction

Reaction: UDPglucose + 2-Hydroxynaringenin <-> H2O + UDP + Vicenin-2 (SABIO-RK)